# yojI to rsbRC operon

Organism: Bacillus subtilis 168
Source: SubtiWiki

Genes in order:
1. yojI (BSU_19440): putative multidrug exporter
2. rsbRC (BSU_19450): RsbR paralog
